pyruvate fermentation to ethanol I (PWY-5480)

Organism: Pseudomonas aeruginosa PAO1
Source: PAMDB

Proteins:
alcohol dehydrogenase (adhA, PA5427); S-(hydroxymethyl)glutathione dehydrogenase (frmA, PA3629); alcohol dehydrogenase (Zn-dependent) (PA2119); probable alcohol dehydrogenase (Zn-dependent) (PA4097); probable iron-containing alcohol dehydrogenase (PA1146); probable alcohol dehydrogenase (Zn-dependent) (PA2275); probable iron-containing alcohol dehydrogenase (PA1991); probable iron-containing alcohol dehydrogenase (PA5186); probable alcohol dehydrogenase (Zn-dependent) (PA2188); probable alcohol dehydrogenase (Zn-dependent) (PA2158)

Metabolites:
Hydrogen ion; NADH; NAD+; coenzyme A; Ethanol; formate; acetyl-CoA; Acetaldehyde; pyruvate